nisoxetine
Homo sapiens, Comparative Toxicogenomics Database, MeSH C011386

Interactions in context:
- Amphetamine inhibits the reaction [nisoxetine binds to SLC6A2 protein] (PMID 11082428)
- Norepinephrine inhibits the reaction [nisoxetine binds to SLC6A2 protein] (PMID 11082428)
- nisoxetine binds to and results in decreased activity of SLC6A4 protein (PMID 16272152)
